Relations of Homo sapiens MAPT in Comparative Toxicogenomics Database, through Pathway Commons
Pathway Commons computed the links between genes from records about chemicals. Many just mean that two genes share a chemical or a treatment in the cited papers.

MAPT controls expression of BCL2; CDKN2A; RB1; TP53.
MAPT has its expression controlled by NOG [PMID 27188386]; SNCA [PMID 31783120]; SRSF2 [PMID 25402454]; ZMYND8 [PMID 26655721].
MAPT has its state changed by ALDH1A1 [PMID 16417947, 26655721, 27793605]; ALDH1A2 [PMID 10862743, 12547725, 16166285, 16368932, 16417947, 16818722 and 5 more]; ALDH1A3 [PMID 16207763, 16417947, 16836633, 17473173, 17526768, 18831967 and 2 more]; CALY [PMID 16180106, 30753204]; CAT [PMID 11435997, 16180106]; CDK5 [PMID 7706316, 8318230, 8506352, 8858002, 8930358, 8999860 and 278 more]; CHRNA7 [PMID 21715663]; CHRNB2 [PMID 21715663]; CYP26A1 [PMID 16417947, 18059332, 26655721]; CYP26B1 [PMID 16417947, 26655721, 29379198]; CYP2D6 [PMID 16180106, 26763401]; DISC1 [PMID 16180106, 26754951]; DYRK1A [PMID 8318230, 8506352, 8858002, 8930358, 9062903, 9614189 and 200 more]; GDNF [PMID 12213621, 16180106]; HCAR2 [PMID 16386710, 16417947, 26655721]; HCAR3 [PMID 16386710, 16417947, 26655721]; HMOX1 [PMID 16180106, 16417947, 18799798, 21660147, 26655721]; HSPA1A [PMID 21715663]; MARK1 [PMID 7706316, 8163474, 8318230, 8858002, 8999860, 9062903 and 189 more]; MPO [PMID 16180106, 31248982]; PPARG [PMID 16417947, 26655721]; PTGDS [PMID 16386710, 16417947, 26655721]; PTGS1 [PMID 16386710, 16417947, 26655721]; RDH10 [PMID 16417947, 16982809, 26655721]; SDR16C5 [PMID 16417947, 26655721, 27793605].
MAPT has its state changed by SLC18A2 [PMID 16180106, 18533268, 29908239]; SLC19A3 [PMID 25402454, 26528626]; SLC22A1 [PMID 9260930, 11388889, 12110607, 16141367, 16142924, 19239227 and 6 more]; SLC22A2 [PMID 9260930, 12110607, 16141367, 17220237, 19740083, 20924140 and 3 more]; SLC22A23 [PMID 25402454, 28597291]; SLC22A3 [PMID 9830022, 10966924, 12110607, 12411423, 16141367, 16180106 and 5 more]; SLC29A4 [PMID 16180106, 20858707, 25402454]; SLC47A1 [PMID 22419765, 25402454]; SLC47A2 [PMID 22419765, 25402454]; SLC6A2 [PMID 24841869, 25402454, 29908239]; SLC6A3 [PMID 11719704, 16005927, 16180106, 17250655, 18614672, 19032594 and 8 more]; SNCA [PMID 16180106, 17131421, 19032594, 22319455, 25402454, 27026137]; SRSF2 [PMID 25402454]; TH [PMID 10661506, 16180106, 19815691, 21310168]; TNF [PMID 14999072, 16180106]; TRAP1 [PMID 16180106, 22319455]; VDR [PMID 16180106, 27450565].
MAPT is affected by (S)-colchicine [PMID 16930453]; 1,4-benzoquinone [PMID 16180106]; 17beta-estradiol [PMID 20579400, 27026707, 31614463]; 2,3,7,8-tetrachlorodibenzodioxine [PMID 16922920, 17942748, 20106945, 26238291]; 2-methylcholine [PMID 21179406]; 4-hydroxyphenyl retinamide [PMID 16570282, 28973697]; 5-azacytidine [PMID 16930453]; 8-Br-cAMP [PMID 22079614]; 8-azaguanine [PMID 16930453]; Aflatoxin B2 alpha [PMID 30157460]; Arsenic [PMID 17553662, 25304211]; CGP 52608 [PMID 28238834]; Copper [PMID 19122148, 25671100]; FR900359 [PMID 37730182]; Lithium [PMID 12605413]; Morroniside [PMID 26836014]; N-acetyl-L-cysteine [PMID 28734998]; N-methyl-4-phenylpyridinium [PMID 25402454]; PNU-282987 [PMID 21715663]; Resveratrol [PMID 12569576]; Ro 31-8220 [PMID 12605413]; Rosiglitazone [PMID 29981415, 31270305]; SB 203580 [PMID 12605413, 22000993, 23929704]; Silver [PMID 27593553]; Tryptanthrine [PMID 23500671].
MAPT is affected by acrolein [PMID 12605413]; acrylamide [PMID 32763439, 33421551]; aflatoxin B1 [PMID 20106945, 21641981, 22100608, 30157460]; albendazole [PMID 16930453]; aldehyde [PMID 25014914]; alexidine [PMID 16930453]; all-trans-retinoic acid [PMID 9131769, 16417947, 17130476, 23903816, 26655721, 33167477]; antimycin A [PMID 33512557]; arachidonic acid [PMID 12605413]; aristolochic acid A [PMID 33212167]; ascomycin [PMID 7723735]; astemizole; benfotiamine [PMID 29860433]; benzo[a]pyrene [PMID 21871943, 23735875, 26238291, 27901495, 32234424]; benzo[a]pyrene diol epoxide I [PMID 26238291]; bisphenol A [PMID 22576693, 31601247, 32156529, 32512148]; butanal [PMID 26079696]; caffeine [PMID 35688186]; calcitriol [PMID 26485663]; camptothecin [PMID 16930453]; cannabidiol [PMID 28025562]; capsaicin [PMID 36044967]; chelidonine [PMID 16930453]; chloroquine [PMID 33124469]; chromium atom [PMID 31953414].
MAPT is affected by ciclopirox [PMID 16930453]; cordycepin [PMID 33184027]; coumarin [PMID 35688186]; curcumin [PMID 31521693]; cyclosporin A [PMID 20106945, 27989131]; daunorubicin [PMID 16930453]; diaziquone [PMID 16930453]; dibenz[a,h]anthracene [PMID 16269432]; dicrotophos [PMID 28302478]; dipicolinic acid [PMID 31678113]; dizocilpine maleate [PMID 21976409]; dopamine [PMID 16180106]; dorsomorphin [PMID 27188386, 33124469]; doxorubicin [PMID 16930453]; emetine [PMID 16930453]; emodin [PMID 16045814]; ethylparaben [PMID 37690743]; fenbendazole [PMID 16930453]; folic acid [PMID 21867686, 25629700]; formaldehyde [PMID 17241479, 17637844]; fulvestrant [PMID 20579400]; gramicidin S [PMID 16930453]; harmine [PMID 21573099]; heparin [PMID 20665688, 31678113]; hydrogen peroxide [PMID 28526263, 31173752, 31521693].
MAPT is affected by ivermectin [PMID 32959892]; lansoprazole; lasalocid [PMID 16930453]; lead diacetate [PMID 23973560, 24954411, 27012722, 27293183]; leflunomide [PMID 28988120]; liraglutide [PMID 31173752]; lithium chloride [PMID 23527032]; mebendazole [PMID 16930453]; melatonin [PMID 10617124]; mercury dichloride [PMID 10617124, 20665688]; methamphetamine [PMID 29705343, 29981415, 31270305, 31783120]; methylene blue [PMID 16930453, 24556215]; methylmercury compound [PMID 19666049, 21976409]; microcystin-LR [PMID 22000993, 22430071, 23929704, 24142891, 27393157]; mycophenolic acid [PMID 16930453]; nickel atom [PMID 12540486, 24768652, 25583101, 31953414]; niclosamide [PMID 36318118]; nocodazole [PMID 16930453]; norethisterone [PMID 16930453]; okadaic acid [PMID 7723735, 21715663, 26732598, 26836014]; paclitaxel [PMID 16930453]; pentanal [PMID 26079696]; phenylarsine oxide [PMID 10737602]; picoxystrobin [PMID 33512557]; podophyllotoxin [PMID 16930453].
MAPT is affected by pravastatin [PMID 19461118]; propanal [PMID 26079696]; quinolinic acid [PMID 31678113]; rotenone [PMID 16930453]; sarin [PMID 19522546]; sertraline [PMID 33124469]; silicon dioxide [PMID 24831964]; simvastatin [PMID 19461118]; sirolimus [PMID 33124469]; sodium arsenite [PMID 28589171]; staurosporine [PMID 10737602]; sunitinib [PMID 31533062]; tamoxifen [PMID 20579400]; tebufenpyrad [PMID 33512557]; testosterone enanthate [PMID 17440010]; tetrathiomolybdate(2-) [PMID 25671100]; thiosemicarbazone [PMID 19122148]; trichostatin A [PMID 24935251]; valproic acid [PMID 19101580, 23179753, 24383497, 25524013, 25979313, 26272509 and 3 more]; wortmannin [PMID 31173752].
MAPT is in a complex with RARG; RORA; ZMYND8.